# ARHGAP22 (Rho GTPase activating protein 22)

Organism: Homo sapiens
Source: CollecTRI2
Regulator class: candidate transcription cofactor
Content: signed links from curated resources and from text mining of abstracts (ExTRI2); counts in brackets are statements of an increase or a decrease

Repressed targets (1):
- RAC1 (Rac family small GTPase 1): ExTRI2; PMID 34455539
